Exosomal MALAT1 Derived from High Glucose-Treated Macrophages Up-Regulates Resistin Expression via miR-150-5p Downregulation
Exosomal MALAT1 Derived from High Glucose-Treated Macrophages Up-Regulates Resistin Expression via miR-150-5p Downregulation. Kou-Gi Shyu, et al. Int J Mol Sci. 2022 Feb;23(3):1095. PMC8834900, F8

Proposed pathway for enhanced vascular disease mediated by high glucose -induced macrophage-derived exosomes through the up-regulation ofMALAT1, consequent suppression of miR-150-5p expression and up-regulation of resistin expression in macrophages. This pathway illustrates the critical role of macrophage-derived exosomal MALAT1 in vascular disease in diabetes mellitus. Therefore, macrophage-derived exosomal MALAT1 can serve as a valuable therapeutic target for vascular disease therapy in diabetes mellitus.

Candidate Homo sapiens genes, from OCR of the figure and alias matching: MALAT1, SERPINA3, ACTG1, ACTG2, FHL5, ACOT7, ACTBL2, POTEKP, POTEM, SCPEP1
